PAICS: innate immunity interactions
Curated in InnateDB. Organism: Homo sapiens.

- PAICS interacts with Stat3 (physical association). pull down, epithelial cell, embryonic kidney cell line, PMID 24013128